Sodium Glutamate
Felis catus, Comparative Toxicogenomics Database, MeSH D012970

Sodium Glutamate results in increased expression of mRNA:
- ACAD11, AGPAT9, CPT1A, DGAT1, FABP1, GK, HSD17B2, PCK1, PLIN2, SOCS2 (PMID 22144172)

Sodium Glutamate results in decreased expression of mRNA:
- IGF1 (PMID 22144172)

Interactions in context:
- [Fatty Acids, Unsaturated co-treated with High Fructose Corn Syrup co-treated with Sodium Glutamate] results in increased expression of ABCC3 mRNA (PMID 22144172)
- [Fatty Acids, Unsaturated co-treated with High Fructose Corn Syrup co-treated with Sodium Glutamate] results in increased expression of ABCG8 mRNA (PMID 22144172)
- [Fatty Acids, Unsaturated co-treated with High Fructose Corn Syrup co-treated with Sodium Glutamate] results in increased expression of AGPAT9 mRNA (PMID 22144172)
- [Fatty Acids, Unsaturated co-treated with High Fructose Corn Syrup co-treated with Sodium Glutamate] results in increased expression of CYP7A1 mRNA (PMID 22144172)
- [Fatty Acids, Unsaturated co-treated with High Fructose Corn Syrup co-treated with Sodium Glutamate] results in increased expression of DGAT1 mRNA (PMID 22144172)
- [Fatty Acids, Unsaturated co-treated with High Fructose Corn Syrup co-treated with Sodium Glutamate] results in increased expression of GK mRNA (PMID 22144172)
- [Fatty Acids, Unsaturated co-treated with High Fructose Corn Syrup co-treated with Sodium Glutamate] results in increased expression of PCK1 mRNA (PMID 22144172)
- Sodium Glutamate inhibits the reaction [[Fatty Acids, Unsaturated co-treated with High Fructose Corn Syrup] results in increased expression of PCNA mRNA] (PMID 22144172)
- [Fatty Acids, Unsaturated co-treated with High Fructose Corn Syrup co-treated with Sodium Glutamate] results in increased expression of SREBF1 mRNA (PMID 22144172)
- Sodium Glutamate inhibits the reaction [[Fatty Acids, Unsaturated co-treated with High Fructose Corn Syrup] results in increased expression of XIAP mRNA] (PMID 22144172)

Effects on cell and tissue processes:
- Sodium Glutamate results in increased triglyceride biosynthetic process, in Liver (PMID 22144172)
